3-(indol-3-yl)acryloyl-CoA (cpd31402) in ModelSEED biochemistry

formula C32H39N8O17P3S, charge -4, mass 932.685; SMILES CC(C)(COP(=O)([O-])OP(=O)([O-])OC[C@H]1O[C@@H](n2cnc3c(N)ncnc32)[C@H](O)[C@@H]1OP(=O)([O-])[O-])[C@@H](O)C(=O)NCCC(=O)NCCSC(=O)/C=C/c1c[nH]c2ccccc12; InChIKey LQFMEOXXQRDBPP-BTOWARJYSA-J

Synonyms: (E)-3-(indol-3-yl)acryloyl-CoA

MetaCyc CPD-21497; ChEBI 143009

Formed in:
- (R)-3-(indol-3-yl)lactoyl-CoA <=> H2O + 3-(indol-3-yl)acryloyl-CoA (rxn40939, EC 4.2.1.bt)
Consumed in:
- 3-(indol-3-yl)acryloyl-CoA + (R)-3-(indol-3-yl)lactate <=> 3-(3-indolyl)acrylic acid + (R)-3-(indol-3-yl)lactoyl-CoA (rxn43343)